VRK3
Organism: Homo sapiens
Modification: phosphorylation
Protein name: Serine/threonine-protein kinase VRK3

Substrates and sites (the sources may list a subunit or partner of the modifying enzyme):
APC: Ser1279 [HPRD, PhosphoSite, phosphoELM]; Ser1392 [HPRD, PhosphoSite, phosphoELM]
BANF1: Ser4 [PhosphoSite, REACH, RLIMS-P, SIGNOR, Sparser; PMID 25899223, 28927264]
BID: Thr105 [HPRD, PhosphoSite, phosphoELM]; Ser110 [HPRD, phosphoELM]
CDK5: Ser159 [HPRD, PhosphoSite, phosphoELM]
CSNK1E: Ser323 [HPRD, PhosphoSite, phosphoELM]; Thr325 [HPRD, PhosphoSite, phosphoELM]; Thr334 [HPRD, PhosphoSite, phosphoELM]; Thr337 [HPRD, PhosphoSite, phosphoELM]; Ser368 [HPRD, PhosphoSite, phosphoELM]; Ser405 [HPRD, PhosphoSite, phosphoELM]; Thr407 [HPRD, PhosphoSite, phosphoELM]; Ser408 [HPRD, PhosphoSite, phosphoELM]
CTNNB1: Ser45 [HPRD, PhosphoSite, phosphoELM]
NFATC3: Thr204 [HPRD, PhosphoSite, phosphoELM]; Ser207 [HPRD, PhosphoSite, phosphoELM]; Thr210 [HPRD, PhosphoSite, phosphoELM]; Ser211 [HPRD, PhosphoSite, phosphoELM]; Ser215 [HPRD, PhosphoSite, phosphoELM]
PSEN2: Ser7 [HPRD, PhosphoSite, phosphoELM]; Ser9 [HPRD, PhosphoSite, phosphoELM]; Ser19 [HPRD, PhosphoSite, phosphoELM]
SLC18A2: Ser511 [HPRD, PhosphoSite, phosphoELM]; Ser513 [HPRD, PhosphoSite, phosphoELM]
TP53: Thr18 [HPRD, PhosphoSite, phosphoELM]
YWHAQ: Ser232 [HPRD, PhosphoSite, phosphoELM]